HPSE: pathway-derived functional interactions
Reactome functional interaction network. Organism: Homo sapiens.

HPSE acts on [activation, catalysis] SDC1.
HPSE acts on [catalysis] AGRN, GPC1, GPC2, GPC3, GPC4, GPC5, GPC6, HSPG2, SDC2, SDC3, SDC4.
HPSE is acted on by [expression control] ETS1, ETS2, ETV4.